microRNA: hsa-miR-499a-5p
Species: Homo sapiens
Database: miRTarBase
Content: experimentally tested microRNA to target interactions; genes are those of the organism named

Repressed targets with strong evidence (6):
- ETS1 (ETS proto-oncogene 1, transcription factor): Luciferase reporter assay, qRT-PCR, Western blot (site UUUUUCUUAAAAAUCGUCUUAAG, UUUUUCUUAAAAAUCCGGCCGGG); PMID 22664953
- KCNN3 (potassium calcium-activated channel subfamily N member 3): Immunoprecipitaion (IP), LacZ reporter assay, qRT-PCR; PMID 34154526
- VAV3 (vav guanine nucleotide exchange factor 3): Immunofluorescence, Immunohistochemistry, Luciferase reporter assay, qRT-PCR, Western blot (site CCCCUCCUAAGUCUUAAUGCUGA); PMID 26972445
- FOXO4 (forkhead box O4): Luciferase reporter assay, qRT-PCR, Western blot (site GAGUCUAUUCUGAGAGAUGUUUUUU); PMID 21934092
- PDCD4 (programmed cell death 4): Luciferase reporter assay, qRT-PCR, Western blot (site AAGAACUCUUGCAGUCUUAGAUGUU); PMID 21934092
- SOX6 (SRY-box transcription factor 6): Luciferase reporter assay; Luciferase reporter assay, Other, westernblotting, qrt-pcr; PMID 20081117, 31938895

Weak evidence from HITS-CLIP, PMID 19536157 (1):
NLN

Weak evidence from HITS-CLIP, PMID 23313552 (4):
- FGD4 (FYVE, RhoGEF and PH domain containing 4)
- NRIP1 (nuclear receptor interacting protein 1)
- RTL8C (retrotransposon Gag like 8C)
- UTP18 (UTP18 small subunit processome component)

Weak evidence from HITS-CLIP, PMID 23824327 (7):
- MAPK10 (mitogen-activated protein kinase 10)
- EEF1E1 (eukaryotic translation elongation factor 1 epsilon 1)
- ARHGAP12 (Rho GTPase activating protein 12)
- CFAP65 (cilia and flagella associated protein 65)
- DGKG (diacylglycerol kinase gamma)
- TFAM (transcription factor A, mitochondrial)
- WWC2 (WW and C2 domain containing 2)

Weak evidence from HITS-CLIP, PMID 27418678 (2):
- LEP (leptin)
- PSMB9 (proteasome 20S subunit beta 9)

Weak evidence from PAR-CLIP, PMID 20371350 (5):
- EIF2AK4 (eukaryotic translation initiation factor 2 alpha kinase 4)
- GXYLT1 (glucoside xylosyltransferase 1)
- ADO (2-aminoethanethiol dioxygenase)
- UBE2V2 (ubiquitin conjugating enzyme E2 V2)
- UBN2 (ubinuclein 2)

Weak evidence from PAR-CLIP, PMID 21572407 (5):
- AXIN2 (axin 2)
- MDM2 (MDM2 proto-oncogene)
- YTHDF1 (YTH N6-methyladenosine RNA binding protein F1)
- PPP6C (protein phosphatase 6 catalytic subunit)
- GDE1 (glycerophosphodiester phosphodiesterase 1)

Weak evidence from PAR-CLIP, PMID 22012620 (5):
ASAP3 BKGD INIP MC2R RPS4Y1

Weak evidence from PAR-CLIP, PMID 22100165 (4):
CELF1 IQGAP2 MLANA TMT1A

Weak evidence from PAR-CLIP, PMID 22291592 (2):
SLC25A12, SUGT1

Weak evidence from PAR-CLIP, PMID 23446348 (5):
- EIF4A2 (eukaryotic translation initiation factor 4A2)
- PMAIP1 (phorbol-12-myristate-13-acetate-induced protein 1)
- H2AC7 (H2A clustered histone 7)
- RAB5C (RAB5C, member RAS oncogene family)
- H3C2 (H3 clustered histone 2)

Weak evidence from PAR-CLIP, PMID 23592263 (8):
APOBEC3F SIKE1 PAQR5 SSRP1 TGOLN2 ZNF844 TYRP1 LIN54

Weak evidence from PAR-CLIP, PMID 24398324 (2):
- KPNA5 (karyopherin subunit alpha 5)
- MTDH (metadherin)

Weak evidence from PAR-CLIP, PMID 26701625 (1):
- CDKN1A (cyclin dependent kinase inhibitor 1A)

Weak evidence from PAR-CLIP, PMID 27292025 (8):
ASAP1, BCL2L11, HNRNPC, IFT54, MARCHF6, TMEM178B, WASHC2C, ZNF107
